BAD
Type: protein
Organism: Homo sapiens
Identifier: Q92934
Protein name: Bcl2-associated agonist of cell death

Targets:
- BAD up-regulates Apoptosis (phenotype) (indirect). PMID 23725574
- BAD down-regulates Proliferation (phenotype) (indirect). PMID 23725574
- BAD down-regulates Survival (phenotype) (indirect). PMID 15526160
- BAD up-regulates the activity of TP53 by binding. PMID 17000778
- BAD down-regulates the activity of BCL2L1 by binding. PMID 7834748, PMID 15694340
- BAD down-regulates BCL2L2 by binding. PMID 15694340
- BAD down-regulates the activity of BCL2 by relocalization. PMID 15694340